CcpN - Streptococcaceae
Streptococcaceae, RegPrecise 3

Biological process: Gluconeogenesis
Regulator family: CcpN
Regulator type: Transcription factor
Regulation mode: repressor
Genomes: Streptococcus agalactiae 2603V/R (3 genes); Streptococcus uberis 0140J (3 genes); Streptococcus sanguinis SK36 (4 genes); Streptococcus gordonii str. Challis substr. CH1 (4 genes); Streptococcus dysgalactiae subsp. equisimilis GGS_124 (3 genes)
Most common sites: ATATAATATAACATATAAAAT, ATATAATATACTATATAATAA, TTATAATGTGTTACAAAATGA, TCATTTTGTAACACATTATAA, TTTTAATATAACACATATTAA, TTAATATGTGTTATATTAAAA

Regulated gene orthologs, most conserved first:
- yqfL (Predicted phosphotransferase): 5 of 5 genomes (SAG1672, SUB1521, SSA_1054, SGO_0811, SDEG_1842)
- ccpN (Gluconeogenesis transcriptional regulator CcpN, CcpN family): 5 of 5 genomes (SAG1671, SUB1520, SSA_1055, SGO_0812, SDEG_1841)
- ppdK (Pyruvate phosphate dikinase (EC 2.7.9.1)): 5 of 5 genomes (SAG1670, SUB1519, SSA_1053, SGO_0810, SDEG_1840)
- fbp (Fructose-1,6-bisphosphatase, Bacillus type (EC 3.1.3.11)): 2 of 5 genomes (SSA_1056, SGO_0813)
